4,4'-diapolycopenedioate biosynthesis

Organisms with evidence: Panax ginseng, Arabidopsis thaliana, Botryococcus braunii BOT22, Rhodopseudomonas palustris BisB5, Saccharomyces cerevisiae, Homo sapiens, Staphylococcus aureus, Methylomonas sp. 16a
Source: MetaCyc
The source copy stores no step order; order and directions below are inferred from shared metabolites.

Identifier: PWY-6767
Pathway class: C30 Carotenoid Biosynthesis; Triterpenoid Biosynthesis
Expected taxonomic range: Bacteria

Reaction steps:
1. 2 (2E,6E)-farnesyl diphosphate => presqualene diphosphate + diphosphate (EC 2.5.1.103; RXN-12263)
   enzyme: farnesyl-diphosphate:farnesyl-diphosphate farnesyltransferase [Panax ginseng], encoded by PSS (O48666)
   enzyme: farnesyl-diphosphate:farnesyl-diphosphate farnesyltransferase [Arabidopsis thaliana], encoded by SQS2 (At4g34650), SQS1 (At4g34640); located in endoplasmic reticulum
   enzyme: squalene synthase [Botryococcus braunii], encoded by SS (Q9SDW9)
   enzyme: presqualene diphosphate synthase [Rhodopseudomonas palustris BisB5], encoded by hpnD (Q133E1)
   enzyme: farnesyl-diphosphate:farnesyl-diphosphate farnesyltransferase [Saccharomyces cerevisiae], encoded by ERG9 (YHR190W)
   enzyme: presqualene diphosphate synthase [Botryococcus braunii], encoded by SSL-1 (G0Y286)
   enzyme: farnesyl-diphosphate:farnesyl-diphosphate farnesyltransferase [Homo sapiens], encoded by FDFT1 (P37268); inhibited by zaragozic acid C (competitive); located in endoplasmic reticulum
2. presqualene diphosphate => 15-cis-4,4'-diapophytoene + diphosphate (RXN-9301)
   enzyme: 4,4'-diapophytoene synthase [Staphylococcus aureus], encoded by crtM (NWMN_2462)
3. 15-cis-4,4'-diapophytoene + FAD + H+ => all-trans-4,4'-diapophytofluene + FADH2 (RXN-9303)
   enzyme: 4,4'-diapophytoene desaturase [Methylomonas sp. 16a], encoded by crtN (Q4VKV1)
   enzyme: dehydrosqualene desaturase [Staphylococcus aureus], encoded by crtN (NWMN_2461); cofactors: FAD; inhibited by diphenylamine
4. all-trans-4,4'-diapophytofluene + FAD + H+ => all-trans-4,4'-diapo-ζ-carotene + FADH2 (RXN-9304)
   enzyme: 4,4'-diapophytofluene desaturase [Staphylococcus aureus], encoded by crtN (NWMN_2461); cofactors: FAD; inhibited by diphenylamine
   enzyme: 4,4'-diapophytofluene desaturase [Methylomonas sp. 16a], encoded by crtN (Q4VKV1)
5. all-trans-4,4'-diapo-ζ-carotene + FAD + H+ => all-trans-4,4'-diaponeurosporene + FADH2 (EC 1.3.8; RXN-9305)
   enzyme: 4,4'-diapo-ζ-carotene desaturase [Staphylococcus aureus], encoded by crtN (NWMN_2461); cofactors: FAD; inhibited by diphenylamine
   enzyme: 4,4'-diapo-ζ-carotene desaturase [Methylomonas sp. 16a], encoded by crtN (Q4VKV1)
6. all-trans-4,4'-diaponeurosporene + FAD + H+ => all-trans-4,4'-diapolycopene + FADH2 (EC 1.3.8; RXN-12258)
   enzyme: 4,4'-diaponeurosporene desaturase [Methylomonas sp. 16a], encoded by crtN (Q4VKV1)
7. all-trans-4,4'-diapolycopene + 4 reduced unknown electron carrier + 4 oxygen => 4,4'-diapolycopen-4,4'-dial + 4 oxidized unknown electron carrier + 6 H2O (EC 1.14.99.44; RXN-12223)
   enzyme: diapolycopene oxygenase [Methylomonas sp. 16a], encoded by crtNb (Q4VKU9)
8. 4,4'-diapolycopen-4,4'-dial + 2 H2O + 2 oxidized unknown electron carrier => 4,4'-diapolycopenedioate + 2 reduced unknown electron carrier + 2 H+ (EC 1.2.99.10; RXN-12225)
   enzyme: 4,4'-diapolycopenedial dehydrogenase [Methylomonas sp. 16a], encoded by ald (Q4VKV0)
9. 4,4'-diapolycopenedioate => 4,4'-diapolycopenedioate glycosyl diester (RXN-12260)
   no enzyme is linked to this step in the database

Genes (12): PSS, SQS2, SS, hpnD, ERG9, SSL-1, FDFT1, SQS1, crtM, crtN, crtNb, ald
